Organism: Sorghum bicolor (Sorghum) (Sorghum vulgare)

Member: Phosphoenolpyruvate carboxylase 2, UniProt P29194, EC 4.1.1.31
  oxaloacetate + phosphate = phosphoenolpyruvate + hydrogencarbonate [RHEA:28370]
  Cofactors: Mg(2+)
  Location: Cytoplasm
Member: Phosphoenolpyruvate carboxylase 1, gene PEPC, UniProt P29195, EC 4.1.1.31
  oxaloacetate + phosphate = phosphoenolpyruvate + hydrogencarbonate [RHEA:28370]
  Cofactors: Mg(2+)
  Regulation: By light-reversible phosphorylation.
  Location: Cytoplasm
  Function: Through the carboxylation of phosphoenolpyruvate (PEP) it forms oxaloacetate, a four-carbon dicarboxylic acid source for the tricarboxylic acid cycle.

Pathway: C3 acid pathway (photosynthesis) in Sorghum bicolor (Sorghum) (Sorghum vulgare).
